Pathway figure: σE stress-response pathway
Paper: Inhibitor of intramembrane protease RseP blocks the σE response causing lethal accumulation of unfolded outer membrane proteins. Anna Konovalova, et al. Proc Natl Acad Sci U S A. 2018 Jul 10;115(28):E6614-E6621. PMC6048503, F1

Caption: σE stress-response pathway. OMPs (blue) are synthesized in the cytoplasm and secreted to the periplasm by the Sec translocon. Periplasmic uOMPs are assembled into the OM by the BamABCDE complex, resulting in the formation of fOMPs. When the Bam-assembly pathway is compromised, uOMPs accumulate in the periplasm, and a YxF motif activates the DegS protease. DegS initiates the proteolytic pathway, and RseA (orange) is further degraded by the RseP and Clp proteases. σE (green) is released and activates expression from σE-dependent promoters. Up-regulation of σE-effectors (red) results in three arms of the response: down-regulation of translation of omp mRNAs by sRNAs, such as micA; increased assembly of uOMPs to fOMPs by the Bam complex; and increased degradation of uOMPs by DegP. Collectively, these three arms aim to decrease the levels of uOMPs in the periplasm.
